# O3-acetyl-L-serine:L-homocysteine S-(2-amino-2-carboxyethyl)transferase
KEGG reaction R10305

## Equation
O-Acetyl-L-serine + L-Homocysteine <=> L-Cystathionine + Acetate

## Compounds
- Acetate (C00033, C2H4O2)
- L-Homocysteine (C00155, C4H9NO2S)
- O-Acetyl-L-serine (C00979, C5H9NO4)
- L-Cystathionine (C02291, C7H14N2O4S)

## Substrate-product pairs
- Acetate / O-Acetyl-L-serine (RC00020)
- L-Homocysteine / L-Cystathionine (RC00069)

## Pathways
- Cysteine and methionine metabolism (map00270)
- Metabolic pathways (map01100)
- Biosynthesis of amino acids (map01230)

## Modules
- Cysteine biosynthesis, methionine => cysteine (M00609)

## Enzymes
- cystathionine beta-synthase (O-acetyl-L-serine) (EC 2.5.1.134)

## Orthologs
- cystathionine beta-synthase (O-acetyl-L-serine) (mccA, K17216)

## Comment
- cystathionine beta-synthase

## Cross-references
- RHEA: 32746
